# Glycine regulon

Organism: Shewanella oneidensis MR-1
Source: RegPrecise 3
Regulator type: RNA regulatory element
Size: 1 genes in 1 operons
Method: comparative genomics reconstruction; positions are relative to the first gene's start codon

Regulated operons:
Operon glyP
  Element: TGAAGGTAGCAGGAG... at -392 (score 41.8); CTCTGGAGAGACTAC... at -270 (score 54.2)
  glyP (SO_0858): Sodium/glycine symporter GlyP

Biological process: Glycine metabolism
Effector: Glycine
Regulator family: RF00504
Regulog: Glycine - Shewanellaceae
